Compound: 6'-Oxolividamine
KEGG compound C21256

Properties:
Formula: C12H23N3O6
Exact mass: 305.1587
Mol weight: 305.33

Reactions:
Lividamine + Oxygen <=> 6'-Oxolividamine + Hydrogen peroxide (R11273, EC 1.1.3.-)

Pathways:
Neomycin, kanamycin and gentamicin biosynthesis (map00524)
Biosynthesis of secondary metabolites (map01110)

Cross-references:
PubChem: 315661355
